KURIHARA_AGI-MLNCRNAS_WT_UPF3-1_DIFF
Arabidopsis thaliana, PlantGSEA

AGI mlncRNAs expressed in wild type or upf3–1 (Table S4 PubmedID:19181858)

The nonsense-mediated mRNA decay (NMD) pathway is a well-known eukaryotic surveillance mechanism that eliminates aberrant mRNAs that contain a premature termination codon (PTC). The UP-Frameshift (UPF) proteins, UPF1, UPF2, and UPF3, are essential for normal NMD function. Several NMD substrates have been identified, but detailed information on NMD substrates is lacking. Here, we noticed that, in Arabidopsis, most of the mRNA-like nonprotein-coding RNAs (ncRNAs) have the features of an NMD substrate. We examined the expression profiles of 2 Arabidopsis mutants, upf1-1 and upf3-1, using a whole-genome tiling array. The results showed that expression of not only protein-coding transcripts but also many mRNA-like ncRNAs (mlncRNAs), including natural antisense transcript RNAs (nat-RNAs) transcribed from the opposite strands of the coding strands, were up-regulated in both mutants. The percentage of the up-regulated mlncRNAs to all expressed mlncRNAs was much higher than that of the up-regulated protein-coding transcripts to all expressed protein- coding transcripts. This finding demonstrates that one of the most important roles of NMD is the genome-wide suppression of the aberrant mlncRNAs including nat-RNAs.

Authors: Liming Lai and Xijin Ge
Collection: Literature

Genes (156):
AT1G01448 AT1G04295 AT1G07728 AT1G10682 AT1G11175 AT1G11185 AT1G11592 AT1G13448 AT1G15175 AT1G16489 AT1G18415 AT1G22403 AT1G24148 AT1G26208 AT1G26218 AT1G29357 AT1G29785 AT1G31935 AT1G33415 AT1G34418 AT1G34844 AT1G46554 AT1G48315 AT1G51645 AT1G52347
AT1G53801 AT1G56612 AT1G58590 AT1G60505 AT1G60525 AT1G60545 AT1G65230 AT1G67105 AT1G67328 AT1G67365 AT1G67792 AT1G69252 AT1G69572 AT1G69587 AT1G71528 AT1G72855 AT1G74088 AT1G75295 AT1G76878 AT1G76892 AT1G77138 AT1G78265 AT1G80325 AT2G06002 AT2G07042
AT2G09795 AT2G13665 AT2G14115 AT2G15128 AT2G15555 AT2G18735 AT2G21187 AT2G21188 AT2G22821 AT2G23672 AT2G24545 AT2G24755 AT2G26355 AT2G30362 AT2G31585 AT2G32795 AT2G33815 AT2G35738 AT2G35945 AT2G36792 AT2G41312 AT2G42247 AT2G42365 AT2G42485 AT2G43375
AT2G44255 AT2G44798 AT2G45315 AT2G46192 AT3G01142 AT3G04485 AT3G05905 AT3G06125 AT3G07215 AT3G12965 AT3G13061 AT3G13277 AT3G14172 AT3G18535 AT3G21755 AT3G22121 AT3G24518 AT3G26612 AT3G27990 AT3G29644 AT3G46658 AT3G46668 AT3G48115 AT3G51075 AT3G52072
AT3G52535 AT3G52605 AT3G54625 AT3G56408 AT3G57157 AT3G63445 AT4G01593 AT4G03935 AT4G04221 AT4G06701 AT4G08035 AT4G12917 AT4G13495 AT4G13505 AT4G14548 AT4G15242 AT4G17098 AT4G20362 AT4G25719 AT4G26095 AT4G26488 AT4G26795 AT4G31248 AT4G36648 AT4G37225
AT4G37432 AT4G38215 AT4G38545 AT4G40065 AT5G01175 AT5G01595 AT5G03285 AT5G05435 AT5G06865 AT5G07322 AT5G09443 AT5G15845 AT5G18245 AT5G18255 AT5G19221 AT5G24735 AT5G28262 AT5G36002 AT5G41612 AT5G43403 AT5G43725 AT5G48775 AT5G53048 AT5G54569 AT5G59732
AT5G63195 AT5G64572 AT5G65575 AT5G66558 AT5G67488 GUT15
